Pathway figure: IDH mutant high-grade gliomas
Paper: IDH mutant high-grade gliomas. Santosh Valvi, et al. Front Mol Neurosci. 2025;18(NA). PMC12425978, F2

Caption: Glutamine metabolic pathway and interaction with IDH enzymes in cancer cell
